Organism: Escherichia coli O157:H7

Sub-pathway: GDP-L-fucose from GDP-alpha-D-mannose
Step 1 of 2: GDP-mannose 4,6-dehydratase, gene gmd (Z3217), UniProt P0AC90, EC 4.2.1.47
  GDP-alpha-D-mannose = GDP-4-dehydro-alpha-D-rhamnose + H2O [RHEA:23820]
  Cofactors: NADP(+)
  Function: Catalyzes the conversion of GDP-D-mannose to GDP-4-dehydro-6-deoxy-D-mannose.

Pathway: GDP-L-fucose biosynthesis via de novo pathway (nucleotide-sugar biosynthesis) in Escherichia coli O157:H7.
